Organism: Pseudomonas aeruginosa PAO1
Location: Cytoplasmic
General function: translational termination, response to antibiotic, response to drug
Specific function: translation release factor activity

Protein: probable peptide chain release factor (PA5470); also called prfH